actn2b (ZFIN:ZDB-GENE-051127-39)
Organism: Danio rerio
Type: Gene Ontology causal activity model

Annotated activities:
- actn2b acts causally upstream of or within sarcomere organization [mutant phenotype: PMID 22253474]
- actn2b acts causally upstream of or within myofibril assembly [mutant phenotype: PMID 22253474]
- actn2b acts causally upstream of or within heart development [mutant phenotype: PMID 22253474]
- actn2b acts causally upstream of or within skeletal muscle fiber development [mutant phenotype: PMID 22253474]
- actn2b acts causally upstream of or within eye development [mutant phenotype: PMID 22253474]